Relations of Homo sapiens FKBP7 in Comparative Toxicogenomics Database, through Pathway Commons
Gene-to-gene relations here were derived automatically, often by joining two papers through a shared chemical. They need not mean that one gene acts on the other.

FKBP7 has its expression controlled by INS [PMID 28628672]; PPARA [PMID 19710929].
FKBP7 is affected by 3-isobutyl-1-methyl-7H-xanthine [PMID 28628672]; 4,4'-sulfonyldiphenol [PMID 34186270]; Bisphenol B [PMID 34186270]; CGP 52608 [PMID 28238834]; Copper [PMID 20971185]; N(alpha)-methyl-L-tryptophan [PMID 31054353]; bisphenol A [PMID 28628672]; bisphenol F [PMID 28628672, 34186270]; cisplatin [PMID 27392435]; copper(II) oxide [PMID 22077320]; copper(II) sulfate [PMID 19549813]; cyclosporin A [PMID 20106945, 25562108]; dexamethasone [PMID 28628672]; doxorubicin [PMID 29803840]; entinostat [PMID 27188386]; indometacin [PMID 28628672]; leflunomide [PMID 28988120]; ouabain [PMID 16412265]; perfluorooctanoic acid [PMID 26879310]; pirinixic acid [PMID 19710929]; sodium arsenite [PMID 22714537]; sunitinib [PMID 31533062]; trichostatin A [PMID 24935251]; urethane [PMID 28818685]; valproic acid [PMID 17292431, 23179753, 24935251, 25979313, 28001369, 29154799].
FKBP7 is affected by vorinostat [PMID 27188386].
FKBP7 is in a complex with RORA.